Organism: Homo sapiens

Regulation collected from pathway and interaction resources:
1. Signalling regulators without a cited paper, each activates [this gene product]: CSNK2A1 [Wang]
2. AR (Androgen receptor) regulates transcription of [this gene product] [HTRIdb; PMID 20610535]
3. Transcription factors without a cited paper, each regulates transcription of [this gene product]: E2F1 [PAZAR, RegNetwork, TRED, DoRothEA confidence A]

Intercellular roles and location: intracellular

Target: TAF5L
Identifier: O75529
Protein name: TAF5-like RNA polymerase II p300/CBP-associated factor-associated factor 65 kDa subunit 5L